T3SS effector EspM
KEGG ortholog K23653
Symbol: espM

Pathways:
  Pathogenic Escherichia coli infection (map05130)

Networks:
  Pathogenic Escherichia coli (nt06180)
  Escherichia EspM to LPA-GNA12/13-Rho signaling pathway (N01089)

References:
  Arbeloa A et al. Subversion of actin dynamics by EspM effectors of attaching and effacing bacterial pathogens. Cell Microbiol 10:1429-41 (2008) doi:10.1111/j.1462-5822.2008.01136.x
